# Folate metabolism: reactions of human microbiome metabolites

Source: MiMeDB, the Microbial Metabolites Database

## Reactions (main precursor => main product)
10-Formyltetrahydrofolate-[Glu](5) => 10-Formyltetrahydrofolic acid; enzyme: gamma-glutamyl hydrolase (conjugase, folylpolygammaglutamyl hydrolase); source VMH
10-Formyltetrahydrofolate-[Glu](6) => 10-Formyltetrahydrofolate-[Glu](5); enzyme: gamma-glutamyl hydrolase (conjugase, folylpolygammaglutamyl hydrolase); source VMH
10-Formyltetrahydrofolate-[Glu](7) => 10-Formyltetrahydrofolate-[Glu](6); enzyme: gamma-glutamyl hydrolase (conjugase, folylpolygammaglutamyl hydrolase); source VMH
Pentaglutamyl Folate (Dhf) => Dihydrofolic acid; enzyme: gamma-glutamyl hydrolase (conjugase, folylpolygammaglutamyl hydrolase); source VMH
Pentaglutamyl Folate (Thf) => L-Glutamic acid; enzyme: gamma-glutamyl hydrolase (conjugase, folylpolygammaglutamyl hydrolase); source VMH
Hexaglutamyl Folate (Dhf) => Pentaglutamyl Folate (Dhf); enzyme: gamma-glutamyl hydrolase (conjugase, folylpolygammaglutamyl hydrolase); source VMH
Hexaglutamyl Folate (Thf) => Pentaglutamyl Folate (Thf); enzyme: gamma-glutamyl hydrolase (conjugase, folylpolygammaglutamyl hydrolase); source VMH
Heptaglutamyl folic acid => Hexaglutamyl Folate (Dhf); enzyme: gamma-glutamyl hydrolase (conjugase, folylpolygammaglutamyl hydrolase); source VMH
Heptaglutamyl Folate (Thf) => Hexaglutamyl Folate (Thf); enzyme: gamma-glutamyl hydrolase (conjugase, folylpolygammaglutamyl hydrolase); source VMH